Pathway: chorismate biosynthesis
Organism: Mycolicibacterium paratuberculosis (strain ATCC BAA-968 / K-10) (Mycobacterium paratuberculosis)

Class: Metabolic intermediate biosynthesis

Sub-pathway: chorismate from D-erythrose 4-phosphate and phosphoenolpyruvate
Step 2 of 7: 3-dehydroquinate synthase, gene aroB (MAP_1093), UniProt Q741J7, EC 4.2.3.4
  7-phospho-2-dehydro-3-deoxy-D-arabino-heptonate = 3-dehydroquinate + phosphate [RHEA:21968]
  Cofactors: Co(2+), Zn(2+), NAD(+)
  Location: Cytoplasm
  Evidence for the pathway: by sequence model
Step 3 of 7: 3-dehydroquinate dehydratase, gene aroQ (MAP_1094), UniProt Q741J6, EC 4.2.1.10
  3-dehydroquinate = 3-dehydroshikimate + H2O [RHEA:21096]
  Evidence for the pathway: by sequence model
Step 5 of 7: Shikimate kinase, gene aroK (MAP_1092), UniProt Q741J8, EC 2.7.1.71
  shikimate + ATP = 3-phosphoshikimate + ADP + H(+) [RHEA:13121]
  Cofactors: Mg(2+)
  Location: Cytoplasm
  Function: Catalyzes the specific phosphorylation of the 3-hydroxyl group of shikimic acid using ATP as a cosubstrate.
  Evidence for the pathway: by sequence model
Step 6 of 7: 3-phosphoshikimate 1-carboxyvinyltransferase, gene aroA (MAP_3334), UniProt Q73UN2, EC 2.5.1.19
  3-phosphoshikimate + phosphoenolpyruvate => 5-O-(1-carboxyvinyl)-3-phosphoshikimate + phosphate [RHEA:21256]
  Location: Cytoplasm
  Function: Catalyzes the transfer of the enolpyruvyl moiety of phosphoenolpyruvate (PEP) to the 5-hydroxyl of shikimate-3-phosphate (S3P) to produce enolpyruvyl shikimate-3-phosphate and inorganic phosphate.
  Evidence for the pathway: by sequence model
Step 7 of 7: Chorismate synthase, gene aroC (MAP_1091), UniProt Q741J9, EC 4.2.3.5
  5-O-(1-carboxyvinyl)-3-phosphoshikimate = chorismate + phosphate [RHEA:21020]
  Cofactors: FMNH2
  Evidence for the pathway: by sequence model
